A human signalling or metabolic network element (an asterisk marks a variant)

[Definition]
C -| TICAM2

[Steps]
(1) C inhibits TICAM2.

[Perturbants]
* K23129 (C)  C; HBV capsid protein

[Genes]
* TICAM2; toll like receptor adaptor molecule 2 (GeneID 353376)

Name of this network: HBV HBe to TLR4-IRF3/7 signaling pathway
KEGG network element N00554, Homo sapiens
Type: Pathogen

[Network maps]
* TLR signaling (nt06517)
* Hepatocellular carcinoma (nt06263)
* Hepatitis B virus (HBV) (nt06162)

[Pathways]
* Hepatitis B (hsa05161)

[Diseases]
* Hepatocellular carcinoma (H00048)

[References]
* Dandri M and Locarnini S. New insight in the pathobiology of hepatitis B virus infection. Gut 61 Suppl 1:i6-17 (2012) doi:10.1136/gutjnl-2012-302056
* Lang T et al. The hepatitis B e antigen (HBeAg) targets and suppresses activation of the toll-like receptor signaling pathway. J Hepatol 55:762-9 (2011) doi:10.1016/j.jhep.2010.12.042
